Left side:
- all-trans-4,4'-diapo-zeta-carotene [all-trans-4,4'-diapo-ζ-carotene]: CHEBI:62742; formula C30H44, charge 0; SMILES CC(C)=CCC/C(C)=C/C=C/C(C)=C/C=C/C=C(C)/C=C/C=C(\C)CCC=C(C)C
- FAD [FAD(3−)]: CHEBI:57692; formula C27H30N9O15P2, charge -3; SMILES Cc1cc2nc3c(=O)[n-]c(=O)nc-3n(C[C@H](O)[C@H](O)[C@H](O)COP(=O)([O-])OP(=O)([O-])OC[C@H]3O[C@@H](n4cnc5c(N)ncnc54)[C@H](O)[C@@H]3O)c2cc1C
- H(+) [hydron]: CHEBI:15378; formula H, charge 1; SMILES [H+]
Right side:
- all-trans-4,4'-diaponeurosporene [4,4'-diaponeurosporene]: CHEBI:62743; formula C30H42, charge 0; SMILES CC(C)=C/C=C/C(C)=C/C=C/C(C)=C/C=C/C=C(C)/C=C/C=C(\C)CCC=C(C)C
- FADH2 [FADH2(2−)]: CHEBI:58307; formula C27H33N9O15P2, charge -2; SMILES Cc1cc2c(cc1C)N(C[C@H](O)[C@H](O)[C@H](O)COP(=O)([O-])OP(=O)([O-])OC[C@H]1O[C@@H](n3cnc4c(N)ncnc43)[C@H](O)[C@@H]1O)c1[nH]c(=O)[nH]c(=O)c1N2
Reaction SMILES (left to right): CC(C)=CCC/C(C)=C/C=C/C(C)=C/C=C/C=C(C)/C=C/C=C(\C)CCC=C(C)C.CC1=CC2=C(C=C1C)N(C[C@H](O)[C@H](O)[C@H](O)COP(=O)([O-])OP(=O)([O-])OC[C@H]1O[C@@H](N3C=NC4=C3N=CN=C4N)[C@H](O)[C@@H]1O)C1=NC(=O)[N-]C(=O)C1=N2.[H+]>>CC(C)=C/C=C/C(C)=C/C=C/C(C)=C/C=C/C=C(C)/C=C/C=C(\C)CCC=C(C)C.CC1=CC2=C(C=C1C)N(C[C@H](O)[C@H](O)[C@H](O)COP(=O)([O-])OP(=O)([O-])OC[C@H]1O[C@@H](N3C=NC4=C3N=CN=C4N)[C@H](O)[C@@H]1O)C1=C(N2)C(=O)NC(=O)N1
Status: approved, chemically balanced.

Literature: PMID:11566453, PMID:15933032, PMID:19618272, PMID:10498735, PMID:8002598

These participants make up RHEA:31403: all-trans-4,4'-diapo-zeta-carotene + FAD + H(+) = all-trans-4,4'-diaponeurosporene + FADH2
Cross-references: MetaCyc RXN-9305; KEGG R09745
Comment: RHEA:31403 part of RHEA:31391 RHEA:31403 part of RHEA:42800
